Drug: Troriluzole hydrochloride (USAN)
KEGG drug D11415

[Properties]
Formula: C15H16F3N5O4S. HCl
Exact mass: 455.0642
Mol weight: 455.8398

[Efficacy]
Neuroprotectant

[Pathways of the targets]
Neuroactive ligand-receptor interaction (hsa04080)
Glutamatergic synapse (hsa04724)

[Classification]
Anatomical Therapeutic Chemical (ATC) classification > N NERVOUS SYSTEM > N07 OTHER NERVOUS SYSTEM DRUGS > N07X OTHER NERVOUS SYSTEM DRUGS > N07XX Other nervous system drugs > N07XX23 Troriluzole
Target-based classification of drugs > Ion channels > Ligand-gated ion channels > Glutamate (ionotropic), non-NMDA > GRIA
Target-based classification of drugs > Ion channels > Ligand-gated ion channels > Glutamate (ionotropic), non-NMDA > GRIK
Target-based classification of drugs > Ion channels > Ligand-gated ion channels > Glutamate (ionotropic), NMDA > GRIN (NMDAR)

[Comment]
ATC code: N07XX23
Chemical structure group: DG03011

[Cross-references]
CAS: 1926204-76-3
